nickel monoxide
Homo sapiens, Comparative Toxicogenomics Database, MeSH C028007

Nickel monoxide results in increased expression of protein:
- CXCL1, CXCL2, IL1B, IL6, TNF (PMID 35006638)
- GLI1, PTCH1, SHH, SMO, SQSTM1 (PMID 34608745)
- ACTA2, FN1, TGFB1, VIM (PMID 33547861)
- ATF3, BAX (PMID 35061333)
- NDRG1 (PMID 21828359)

Nickel monoxide results in decreased expression of protein:
- AIFM2, BCL2, GPX4 (PMID 35061333)
- IFNG, IL10 (PMID 35006638)
- BECN1 (PMID 34608745)
- CDH1 (PMID 33547861)

Nickel monoxide results in increased expression of mRNA:
- GLI1, PTCH1, SHH, SMO (PMID 34608745)
- ATF3 (PMID 35061333)
- HMOX1 (PMID 25964212)

Nickel monoxide analog results in increased expression of protein:
- ACTA2, COL1A2, FN1, TGFB1 (PMID 33895847)
- H2AX (PMID 27270449)

Nickel monoxide analog results in increased phosphorylation of protein:
- AKT1, MTOR, PIK3R1 (PMID 33895847)
- NFKBIA (PMID 24503009)

Nickel monoxide results in decreased expression of mRNA:
- BECN1, MAP1LC3B (PMID 34608745)
- HOTAIRM1 (PMID 36066426)
- MEG3 (PMID 33547861)

Nickel monoxide results in increased cleavage of protein:
- CASP3, CASP7, PARP1 (PMID 21828359)

Nickel monoxide analog results in increased expression of mRNA:
- BAX, CASP3 (PMID 24139157)

Nickel monoxide analog results in increased expression of:
- HMOX1, SFTPD (PMID 21233593)

Nickel monoxide analog results in decreased expression of mRNA:
- BCL2 (PMID 24139157)

Nickel monoxide analog results in increased activity of protein:
- CASP3 (PMID 22273695)

Nickel monoxide analog results in increased secretion of protein:
- CXCL8 (PMID 24503009)

Nickel monoxide analog results in decreased expression of protein:
- MEG3 (PMID 33895847)

Nickel monoxide analog results in increased cleavage of protein:
- PARP1 (PMID 27270449)

Nickel monoxide results in decreased methylation of promoter:
- PRKCB (PMID 36066426)

Nickel monoxide results in increased expression of mRNA alternative form:
- PRKCB (PMID 36066426)

Nickel monoxide results in increased expression of protein alternative form:
- PRKCB (PMID 36066426)

Interactions in context:
- 2-(4-morpholinyl)-8-phenyl-4H-1-benzopyran-4-one inhibits the reaction [nickel monoxide analog results in increased expression of ACTA2 protein] (PMID 33895847)
- 4-(5-benzo(1,3)dioxol-5-yl-4-pyridin-2-yl-1H-imidazol-2-yl)benzamide inhibits the reaction [nickel monoxide results in increased expression of ACTA2 protein] (PMID 33547861)
- Decitabine inhibits the reaction [nickel monoxide results in increased expression of ACTA2 protein] (PMID 36066426)
- enzastaurin inhibits the reaction [nickel monoxide results in increased expression of ACTA2 protein] (PMID 36066426)
- MEG3 mRNA inhibits the reaction [nickel monoxide results in increased expression of ACTA2 protein] (PMID 33547861)
- ATF3 protein promotes the reaction [nickel monoxide results in decreased expression of AIFM2 protein] (PMID 35061333)
- 2-(4-morpholinyl)-8-phenyl-4H-1-benzopyran-4-one inhibits the reaction [nickel monoxide analog results in increased phosphorylation of AKT1 protein] (PMID 33895847)
- 4-(5-benzo(1,3)dioxol-5-yl-4-pyridin-2-yl-1H-imidazol-2-yl)benzamide inhibits the reaction [nickel monoxide analog results in increased phosphorylation of AKT1 protein] (PMID 33895847)
- MEG3 inhibits the reaction [nickel monoxide analog results in increased phosphorylation of AKT1 protein] (PMID 33895847)
- ATF3 protein promotes the reaction [nickel monoxide results in decreased expression of BCL2 protein] (PMID 35061333)
- ATF3 protein promotes the reaction [nickel monoxide results in decreased expression of GPX4 protein] (PMID 35061333)
- ATF3 protein promotes the reaction [nickel monoxide results in increased cleavage of CASP3 protein] (PMID 35061333)
- ATF3 protein promotes the reaction [nickel monoxide results in increased expression of BAX protein] (PMID 35061333)
- nickel monoxide analog results in increased phosphorylation of and affects the localization of ATM protein (PMID 24503009)
- nickel monoxide analog results in increased phosphorylation of and affects the localization of ATR protein (PMID 24503009)
- HhAntag691 inhibits the reaction [nickel monoxide results in decreased expression of BECN1 protein] (PMID 34608745)
- MEG3 mRNA inhibits the reaction [nickel monoxide results in decreased expression of BECN1 protein] (PMID 34608745)
- 4-(5-benzo(1,3)dioxol-5-yl-4-pyridin-2-yl-1H-imidazol-2-yl)benzamide inhibits the reaction [nickel monoxide results in decreased expression of CDH1 protein] (PMID 33547861)
- MEG3 mRNA inhibits the reaction [nickel monoxide results in decreased expression of CDH1 protein] (PMID 33547861)
- 2-(4-morpholinyl)-8-phenyl-4H-1-benzopyran-4-one inhibits the reaction [nickel monoxide analog results in increased expression of COL1A2 protein] (PMID 33895847)
- MEG3 inhibits the reaction [nickel monoxide analog results in increased expression of COL1A2 protein] (PMID 33895847)
- MEG3 mRNA inhibits the reaction [nickel monoxide results in increased expression of CXCL1 protein] (PMID 35006638)
- SB 203580 inhibits the reaction [nickel monoxide results in increased expression of CXCL1 protein] (PMID 35006638)
- MEG3 mRNA inhibits the reaction [nickel monoxide results in increased expression of CXCL2 protein] (PMID 35006638)
- SB 203580 inhibits the reaction [nickel monoxide results in increased expression of CXCL2 protein] (PMID 35006638)
- 2-(4-morpholinyl)-8-phenyl-4H-1-benzopyran-4-one inhibits the reaction [nickel monoxide analog results in increased expression of FN1 protein] (PMID 33895847)
- 4-(5-benzo(1,3)dioxol-5-yl-4-pyridin-2-yl-1H-imidazol-2-yl)benzamide inhibits the reaction [nickel monoxide results in increased expression of FN1 protein] (PMID 33547861)
- MEG3 mRNA inhibits the reaction [nickel monoxide results in increased expression of FN1 protein] (PMID 33547861)
- MEG3 mRNA inhibits the reaction [nickel monoxide results in increased expression of GLI1 protein] (PMID 34608745)
- Oxygen deficiency inhibits the reaction [nickel monoxide analog results in increased expression of H2AX protein] (PMID 27270449)
- nickel monoxide results in increased stability of and affects the localization of HIF1A protein (PMID 21828359)
- [nickel monoxide co-treated with Poloxamer] results in increased expression of HMOX1 mRNA (PMID 25964212)
- HOTAIRM1 protein inhibits the reaction [nickel monoxide results in decreased methylation of PRKCB promoter] (PMID 36066426)
- HOTAIRM1 protein inhibits the reaction [nickel monoxide results in increased expression of and results in increased phosphorylation of JUN protein] (PMID 36066426)
- HOTAIRM1 protein inhibits the reaction [nickel monoxide results in increased expression of and results in increased phosphorylation of MAPK8 protein] (PMID 36066426)
- MEG3 mRNA inhibits the reaction [nickel monoxide results in decreased expression of IFNG protein] (PMID 35006638)
- SB 203580 inhibits the reaction [nickel monoxide results in decreased expression of IFNG protein] (PMID 35006638)
- MEG3 mRNA inhibits the reaction [nickel monoxide results in decreased expression of IL10 protein] (PMID 35006638)
- SB 203580 inhibits the reaction [nickel monoxide results in decreased expression of IL10 protein] (PMID 35006638)
- MEG3 mRNA inhibits the reaction [nickel monoxide results in increased expression of IL1B protein] (PMID 35006638)
- SB 203580 inhibits the reaction [nickel monoxide results in increased expression of IL1B protein] (PMID 35006638)
- MEG3 mRNA inhibits the reaction [nickel monoxide results in increased expression of IL6 protein] (PMID 35006638)
- SB 203580 inhibits the reaction [nickel monoxide results in increased expression of IL6 protein] (PMID 35006638)
- Decitabine inhibits the reaction [nickel monoxide results in increased expression of and results in increased phosphorylation of JUN protein] (PMID 36066426)
- enzastaurin inhibits the reaction [nickel monoxide results in increased expression of and results in increased phosphorylation of JUN protein] (PMID 36066426)
- nickel monoxide results in increased expression of and results in increased phosphorylation of JUN protein (PMID 36066426)
- PRKCB protein alternative form promotes the reaction [nickel monoxide results in increased expression of and results in increased phosphorylation of JUN protein] (PMID 36066426)
- HhAntag691 inhibits the reaction [nickel monoxide results in decreased lipidation of and results in decreased cleavage of MAP1LC3B protein] (PMID 34608745)
- MEG3 mRNA inhibits the reaction [nickel monoxide results in decreased lipidation of and results in decreased cleavage of MAP1LC3B protein] (PMID 34608745)
- nickel monoxide results in decreased lipidation of and results in decreased cleavage of MAP1LC3B protein (PMID 34608745)
- Decitabine inhibits the reaction [nickel monoxide results in increased expression of and results in increased phosphorylation of MAPK8 protein] (PMID 36066426)
- enzastaurin inhibits the reaction [nickel monoxide results in increased expression of and results in increased phosphorylation of MAPK8 protein] (PMID 36066426)
- nickel monoxide results in increased expression of and results in increased phosphorylation of MAPK8 protein (PMID 36066426)
- PRKCB protein alternative form promotes the reaction [nickel monoxide results in increased expression of and results in increased phosphorylation of MAPK8 protein] (PMID 36066426)
- MEG3 inhibits the reaction [nickel monoxide analog results in increased expression of TGFB1 protein] (PMID 33895847)
- MEG3 inhibits the reaction [nickel monoxide analog results in increased phosphorylation of MTOR protein] (PMID 33895847)
- MEG3 inhibits the reaction [nickel monoxide analog results in increased phosphorylation of PIK3R1 protein] (PMID 33895847)
- MEG3 mRNA inhibits the reaction [nickel monoxide results in increased expression of PTCH1 protein] (PMID 34608745)
- MEG3 mRNA inhibits the reaction [nickel monoxide results in increased expression of SHH protein] (PMID 34608745)
- MEG3 mRNA inhibits the reaction [nickel monoxide results in increased expression of SMO protein] (PMID 34608745)
- MEG3 mRNA inhibits the reaction [nickel monoxide results in increased expression of SQSTM1 protein] (PMID 34608745)
- MEG3 mRNA inhibits the reaction [nickel monoxide results in increased expression of TGFB1 protein] (PMID 33547861, 35006638)
- MEG3 mRNA inhibits the reaction [nickel monoxide results in increased expression of TNF protein] (PMID 35006638)
- MEG3 mRNA inhibits the reaction [nickel monoxide results in increased expression of VIM protein] (PMID 33547861)
- 2-(4-morpholinyl)-8-phenyl-4H-1-benzopyran-4-one inhibits the reaction [nickel monoxide analog results in increased phosphorylation of MTOR protein] (PMID 33895847)
- 4-(5-benzo(1,3)dioxol-5-yl-4-pyridin-2-yl-1H-imidazol-2-yl)benzamide inhibits the reaction [nickel monoxide analog results in increased phosphorylation of MTOR protein] (PMID 33895847)
- Oxygen deficiency inhibits the reaction [nickel monoxide analog results in increased cleavage of PARP1 protein] (PMID 27270449)
- 2-(4-morpholinyl)-8-phenyl-4H-1-benzopyran-4-one inhibits the reaction [nickel monoxide analog results in increased phosphorylation of PIK3R1 protein] (PMID 33895847)
- 4-(5-benzo(1,3)dioxol-5-yl-4-pyridin-2-yl-1H-imidazol-2-yl)benzamide inhibits the reaction [nickel monoxide analog results in increased phosphorylation of PIK3R1 protein] (PMID 33895847)
- Decitabine inhibits the reaction [nickel monoxide results in increased expression of PRKCB mRNA alternative form] (PMID 36066426)
- Decitabine inhibits the reaction [nickel monoxide results in increased expression of PRKCB protein alternative form] (PMID 36066426)
- HhAntag691 inhibits the reaction [nickel monoxide results in increased expression of SQSTM1 protein] (PMID 34608745)
- SB 203580 inhibits the reaction [nickel monoxide results in increased expression of TGFB1 protein] (PMID 35006638)
- [nickel monoxide co-treated with SB 203580] results in decreased expression of TNF protein (PMID 35006638)
- SB 203580 inhibits the reaction [nickel monoxide results in increased expression of TNF protein] (PMID 35006638)
- 4-(5-benzo(1,3)dioxol-5-yl-4-pyridin-2-yl-1H-imidazol-2-yl)benzamide inhibits the reaction [nickel monoxide results in increased expression of VIM protein] (PMID 33547861)

Effects on cell and tissue processes:
- nickel monoxide analog results in increased apoptotic chromosome condensation, in Lung, Cell Line, Tumor (PMID 27270449)
- nickel monoxide analog results in increased apoptotic process, in Lung, Cell Line, Tumor (PMID 24120544)
- nickel monoxide analog results in increased apoptotic process, in Lung, Epithelial Cells, Cell Line, Tumor (PMID 24503009)
- nickel monoxide analog results in increased apoptotic process, in Lung, Epithelial Cells, Cell Line (PMID 24503009)
- Ascorbic Acid inhibits the reaction [nickel monoxide analog results in increased cell death], in Hep G2 Cells (PMID 24139157)
- nickel monoxide analog results in increased cell death, in Hep G2 Cells (PMID 24139157)
- nickel monoxide analog results in increased cell death, in Lung, Cell Line, Tumor (PMID 27270449)
- Curcumin inhibits the reaction [nickel monoxide analog results in decreased cell population proliferation], in Lung, Epithelial Cells, Cell Line (PMID 22273695)
- Curcumin inhibits the reaction [nickel monoxide analog results in decreased cell population proliferation], in MCF-7 Cells (PMID 22273695)
- nickel monoxide analog results in decreased cell population proliferation, in Lung, Epithelial Cells, Cell Line, Tumor (PMID 24503009)
- nickel monoxide analog results in decreased cell population proliferation, in Lung, Epithelial Cells, Cell Line (PMID 22273695, 24503009)
- nickel monoxide analog results in decreased cell population proliferation, in MCF-7 Cells (PMID 22273695)
- nickel monoxide analog results in increased cellular response to DNA damage stimulus, in Hep G2 Cells (PMID 24139157)
- nickel monoxide analog results in increased cellular response to DNA damage stimulus, in Lung, Epithelial Cells, Cell Line (PMID 22273695)
- nickel monoxide analog results in increased cellular response to DNA damage stimulus, in MCF-7 Cells (PMID 22273695)
- Curcumin inhibits the reaction [nickel monoxide analog results in decreased glutathione biosynthetic process], in Lung, Epithelial Cells, Cell Line (PMID 22273695)
- Curcumin inhibits the reaction [nickel monoxide analog results in decreased glutathione biosynthetic process], in MCF-7 Cells (PMID 22273695)
- nickel monoxide analog results in decreased glutathione biosynthetic process, in Lung, Epithelial Cells, Cell Line (PMID 22273695)
- nickel monoxide analog results in decreased glutathione biosynthetic process, in MCF-7 Cells (PMID 22273695)
- ATF3 protein promotes the reaction [nickel monoxide results in increased glutathione metabolic process], in Respiratory Mucosa, Cell Line, Transformed (PMID 35061333)
- ATF3 protein promotes the reaction [[nickel monoxide results in increased glutathione metabolic process] which results in decreased abundance of Glutathione], in Respiratory Mucosa, Cell Line, Transformed (PMID 35061333)
- nickel monoxide results in increased glutathione metabolic process, in Respiratory Mucosa, Cell Line, Transformed (PMID 35061333)
- [nickel monoxide results in increased glutathione metabolic process] which results in decreased abundance of Glutathione, in Respiratory Mucosa, Cell Line, Transformed (PMID 35061333)
- Curcumin inhibits the reaction [nickel monoxide analog results in increased lipid catabolic process], in Lung, Epithelial Cells, Cell Line (PMID 22273695)
- Curcumin inhibits the reaction [nickel monoxide analog results in increased lipid catabolic process], in MCF-7 Cells (PMID 22273695)
- nickel monoxide analog results in increased lipid catabolic process, in Lung, Cell Line, Tumor (PMID 21233593)
- nickel monoxide analog results in increased lipid catabolic process, in Lung, Epithelial Cells, Cell Line (PMID 22273695)
- nickel monoxide analog results in increased lipid catabolic process, in MCF-7 Cells (PMID 22273695)
- ATF3 protein promotes the reaction [nickel monoxide results in increased lipid oxidation], in Respiratory Mucosa, Cell Line, Transformed (PMID 35061333)
- ATF3 protein promotes the reaction [nickel monoxide results in increased lipid oxidation], in Pulmonary Alveoli, Epithelial Cells (PMID 35061333)
- ATF3 protein promotes the reaction [[nickel monoxide results in increased lipid oxidation] which results in increased abundance of Lipid Peroxides], in Respiratory Mucosa, Cell Line, Transformed (PMID 35061333)
- ATF3 protein promotes the reaction [[nickel monoxide results in increased lipid oxidation] which results in increased abundance of Lipid Peroxides], in Pulmonary Alveoli, Epithelial Cells (PMID 35061333)
- ATF3 protein promotes the reaction [[nickel monoxide results in increased lipid oxidation] which results in increased abundance of Malondialdehyde], in Respiratory Mucosa, Cell Line, Transformed (PMID 35061333)
- nickel monoxide results in increased lipid oxidation, in Respiratory Mucosa, Cell Line, Transformed (PMID 35061333)
- nickel monoxide results in increased lipid oxidation, in Pulmonary Alveoli, Epithelial Cells (PMID 35061333)
- [nickel monoxide results in increased lipid oxidation] which results in increased abundance of Lipid Peroxides, in Respiratory Mucosa, Cell Line, Transformed (PMID 35061333)
- [nickel monoxide results in increased lipid oxidation] which results in increased abundance of Lipid Peroxides, in Pulmonary Alveoli, Epithelial Cells (PMID 35061333)
- [nickel monoxide results in increased lipid oxidation] which results in increased abundance of Malondialdehyde, in Respiratory Mucosa, Cell Line, Transformed (PMID 35061333)
- HhAntag691 inhibits the reaction [nickel monoxide results in increased negative regulation of autophagy], in A549 Cells (PMID 34608745)
- MEG3 mRNA inhibits the reaction [nickel monoxide results in increased negative regulation of autophagy], in A549 Cells (PMID 34608745)
- ATF3 protein promotes the reaction [nickel monoxide results in increased negative regulation of cell population proliferation], in Respiratory Mucosa, Cell Line, Transformed (PMID 35061333)
- benzyloxycarbonylvalyl-alanyl-aspartyl fluoromethyl ketone inhibits the reaction [nickel monoxide results in increased negative regulation of cell population proliferation], in Respiratory Mucosa, Cell Line, Transformed (PMID 35061333)
- ferrostatin-1 inhibits the reaction [nickel monoxide results in increased negative regulation of cell population proliferation], in Respiratory Mucosa, Cell Line, Transformed (PMID 35061333)
- nickel monoxide results in increased negative regulation of cell population proliferation, in Respiratory Mucosa, Cell Line, Transformed (PMID 35061333)
- nickel monoxide analog results in increased negative regulation of mitotic cell cycle, in Lung, Epithelial Cells, Cell Line (PMID 24503009)
- nickel monoxide analog results in increased negative regulation of mitotic cell cycle, in Lung, Epithelial Cells, Cell Line, Tumor (PMID 24503009)
- ATF3 protein promotes the reaction [nickel monoxide results in increased negative regulation of superoxide dismutase activity], in Respiratory Mucosa, Cell Line, Transformed (PMID 35061333)
- nickel monoxide results in increased negative regulation of superoxide dismutase activity, in Respiratory Mucosa, Cell Line, Transformed (PMID 35061333)
- ATF3 protein promotes the reaction [nickel monoxide results in increased positive regulation of apoptotic process], in Respiratory Mucosa, Cell Line, Transformed (PMID 35061333)
- ATF3 protein promotes the reaction [nickel monoxide results in increased positive regulation of apoptotic process], in Pulmonary Alveoli, Epithelial Cells (PMID 35061333)
- nickel monoxide results in increased positive regulation of apoptotic process, in Respiratory Mucosa, Cell Line, Transformed (PMID 35061333)
- nickel monoxide results in increased positive regulation of apoptotic process, in Pulmonary Alveoli, Epithelial Cells (PMID 35061333)
- nickel monoxide results in increased positive regulation of autophagy, in A549 Cells (PMID 34608745)
- 4-(5-benzo(1,3)dioxol-5-yl-4-pyridin-2-yl-1H-imidazol-2-yl)benzamide inhibits the reaction [nickel monoxide results in increased positive regulation of collagen biosynthetic process], in A549 Cells (PMID 33547861)
- Decitabine inhibits the reaction [nickel monoxide results in increased positive regulation of collagen biosynthetic process], in Lung, Epithelial Cells, Cell Line (PMID 36066426)
- HhAntag691 inhibits the reaction [nickel monoxide results in increased positive regulation of collagen biosynthetic process], in A549 Cells (PMID 34608745)
- HOTAIRM1 protein inhibits the reaction [nickel monoxide results in increased positive regulation of collagen biosynthetic process], in Lung, Epithelial Cells, Cell Line (PMID 36066426)
- MEG3 mRNA inhibits the reaction [nickel monoxide results in increased positive regulation of collagen biosynthetic process], in A549 Cells (PMID 33547861, 34608745)
- nickel monoxide results in increased positive regulation of collagen biosynthetic process, in A549 Cells (PMID 33547861, 34608745)
- nickel monoxide results in increased positive regulation of collagen biosynthetic process, in Lung, Epithelial Cells, Cell Line (PMID 36066426)
- PRKCB protein alternative form promotes the reaction [Decitabine inhibits the reaction [nickel monoxide results in increased positive regulation of collagen biosynthetic process]], in Lung, Epithelial Cells, Cell Line (PMID 36066426)
- pyrazolanthrone inhibits the reaction [Decitabine inhibits the reaction [nickel monoxide results in increased positive regulation of collagen biosynthetic process]], in Lung, Epithelial Cells, Cell Line (PMID 36066426)
- Sirolimus inhibits the reaction [nickel monoxide results in increased positive regulation of collagen biosynthetic process], in A549 Cells (PMID 34608745)
- 4-(5-benzo(1,3)dioxol-5-yl-4-pyridin-2-yl-1H-imidazol-2-yl)benzamide inhibits the reaction [nickel monoxide results in increased positive regulation of epithelial to mesenchymal transition], in A549 Cells (PMID 33547861)
- MEG3 mRNA inhibits the reaction [nickel monoxide results in increased positive regulation of epithelial to mesenchymal transition], in A549 Cells (PMID 33547861)
- nickel monoxide results in increased positive regulation of epithelial to mesenchymal transition, in A549 Cells (PMID 33547861)
- ATF3 protein promotes the reaction [nickel monoxide results in increased positive regulation of ferroptosis], in Respiratory Mucosa, Cell Line, Transformed (PMID 35061333)
- nickel monoxide results in increased positive regulation of ferroptosis, in Respiratory Mucosa, Cell Line, Transformed (PMID 35061333)
- nickel monoxide results in increased positive regulation of inflammatory response, in A549 Cells (PMID 35006638)
- MEG3 mRNA inhibits the reaction [nickel monoxide results in increased positive regulation of p38MAPK cascade], in A549 Cells (PMID 35006638)
- nickel monoxide results in increased positive regulation of p38MAPK cascade, in A549 Cells (PMID 35006638)
- MEG3 mRNA inhibits the reaction [nickel monoxide results in increased positive regulation of smoothened signaling pathway], in A549 Cells (PMID 34608745)
- nickel monoxide results in increased positive regulation of smoothened signaling pathway, in A549 Cells (PMID 34608745)
- Curcumin inhibits the reaction [nickel monoxide analog results in increased reactive oxygen species biosynthetic process], in Lung, Epithelial Cells, Cell Line (PMID 22273695)
- nickel monoxide analog results in increased reactive oxygen species biosynthetic process, in Hep G2 Cells (PMID 24139157)
- nickel monoxide analog results in increased reactive oxygen species biosynthetic process, in Lung, Cell Line, Tumor (PMID 21233593)
- nickel monoxide analog results in increased reactive oxygen species biosynthetic process, in Lung, Epithelial Cells, Cell Line (PMID 22273695)
- Curcumin inhibits the reaction [nickel monoxide analog results in increased reactive oxygen species metabolic process], in MCF-7 Cells (PMID 22273695)
- nickel monoxide analog results in increased reactive oxygen species metabolic process, in Lung, Epithelial Cells, Cell Line (PMID 24503009)
- nickel monoxide analog results in increased reactive oxygen species metabolic process, in MCF-7 Cells (PMID 22273695)
